RA pathway model
Retinoic acid induces differentiation in neuroblastoma via ROR1 by modulating retinoic acid response elements. Abhinav Illendula, et al. Oncol Rep. 2020 Sep;44(3):1013-1024. PMC7388440, F6

RA pathway model. The proposed proliferation and differentiation modulation pathway of RA. RA binds to RAR in the cytoplasm and migrates into the nucleus to act on RARE regions. Normal transcription and translation result in increased ROR1 and Wnt5a synthesis and the ROR1 signaling pathway cascades to synaptophysin as a node of differentiation as well as β-catenin-related growth and proliferation factors. The image was created using BioRender. RA, retinoic acid; ROR1, receptor tyrosine kinase-like orphan receptor 1; RAR, RA receptor; RARE, RA response element.

Possible Homo sapiens genes, matched automatically to the figure's text: WNT5A, GSK3B, ROR1, CTNNB1
